BREAKFIELD_PREDICTED_ATH-MIR396A
Arabidopsis thaliana, PlantGSEA

Predicted targets of ath-miR396a according to Breakfield et al., Genome Research 2011.

Collection: other

Genes (28):
- GAUT13 (galacturonosyltransferase 13)
- GRF8 (general regulatory factor 8)
- GRF7 (growth-regulating factor 7)
- AT2G34530 (uncharacterized protein)
- GRF9
- GRF3 (general regulatory factor 3)
- ACI1 (ALC-interacting protein 1)
- GRF2 (general regulatory factor 2)
- BIO1 (adenosylmethionine-8-amino-7-oxononanoate transaminase)
- LSU2 (response to low sulfur 2)
- MIR396b (ncRNA)
- MIR396a (ncRNA)
- AT1G23600 (OBP32pep protein, putative (Domain of unknown function DUF220))
- FLU (Tetratricopeptide repeat (TPR)-like superfamily protein)
- AT2G15630 (Pentatricopeptide repeat (PPR) superfamily protein)
- AT5G58980 (Neutral/alkaline non-lysosomal ceramidase)
- AT1G23580 (transmembrane protein, putative (Domain of unknown function DUF220))
- TPS10 (trehalose phosphate synthase)
- AT5G53220 (uncharacterized protein)
- AT1G46696 (hypothetical protein (Protein of unknown function, DUF601))
- RHL1 (root hair initiation protein root hairless 1 (RHL1))
- AT3G44830 (Lecithin:cholesterol acyltransferase family protein)
- GRF1 (general regulatory factor 1)
- GRF4 (growth-regulating factor 4)
- AT1G10120 (basic helix-loop-helix (bHLH) DNA-binding superfamily protein)
- RD21B (Granulin repeat cysteine protease family protein)
- AT4G12050 (Putative AT-hook DNA-binding family protein)
- ASG4 (Homeodomain-like superfamily protein)
